Methyl groups of choline and betaine are highly conserved and used to replenish the methyl reservoir
The Shuttling of Methyl Groups Between Folate and Choline Pathways. Jonathan Bortz, et al. Nutrients. 2025 Aug;17(15). PMC12348172, F3

The methyl groups of choline and betaine are highly conserved and used to replenish the methyl reservoir. The methyl groups of choline are marked with different colors. Each choline molecule that is oxidized to betaine can theoretically convert three homocysteine molecules to form three S-adenosylmethionine (SAM) molecules; one SAM is formed directly from betaine via the BHMT pathway, while the other two SAMs are synthesized through the formation of 5-methyl-THF (one from dimethylglycine and the other from sarcosine). The two 5-methyl-THF molecules then augment SAM via the methionine synthase pathway. This could explain why betaine supplementation causes a rise in plasma folate in a methyl-deficient animal model [78]
